Organism: Synechococcus sp. (strain CC9902)

Member: Guanylate kinase, gene gmk (Syncc9902_1730), UniProt Q3AWM1, EC 2.7.4.8
  GMP + ATP = GDP + ADP [RHEA:20780]
  dZMP + ATP = dZDP + ADP [RHEA:67640]
  Location: Cytoplasm
  Evidence for the pathway: by similarity
Member: Nucleoside diphosphate kinase, gene ndk (Syncc9902_2171), UniProt Q3AVV5, EC 2.7.4.6
  dZDP + ATP = dZTP + ADP [RHEA:67644]
  a 2'-deoxyribonucleoside 5'-diphosphate + ATP = a 2'-deoxyribonucleoside 5'-triphosphate + ADP [RHEA:44640]
  a ribonucleoside 5'-diphosphate + ATP = a ribonucleoside 5'-triphosphate + ADP [RHEA:18113]
  Cofactors: Mg(2+)
  Location: Cytoplasm
  Evidence for the pathway: by similarity

Pathway: Purine metabolism in Synechococcus sp. (strain CC9902).
